Pathway figure: Carbon source consumption and Eicosapentaenoic acid biosynthesis simplified pathway based on the metabolic annotation
Paper: Genome-wide sequencing and metabolic annotation of Pythium irregulare CBS 494.86: understanding Eicosapentaenoic acid production. Bruna S. Fernandes, et al. BMC Biotechnol. 2019;19:41. PMC6598237, Fig. 3

Caption: Carbon source consumption and Eicosapentaenoic acid biosynthesis simplified pathway based on the metabolic annotation. Detailed legend: The figure represents metabolites, reactions and enzyme or transporter annotated for each reaction. The figure is divided by pathways, and the pathways marked with A (Fatty acids biosynthesis) and B (Unsaturated Fatty acids biosynthesis) are described in Figura 7. The dashed blue lines (pathway B) highlights the end of fatty acids production by Saccharomyces cerevisiae, Yarrowia lipolytica, and Mortierella alpina
